Limonene oxide (cpd04490) in ModelSEED biochemistry

formula C10H16O, charge 0, mass 152.0; SMILES C=C(C)[C@@H]1CCC2(C)OC2C1; InChIKey CCEFMUBVSUDRLG-XNWIYYODSA-N

Synonyms: (4R)-Limonene-1,2-epoxide; Limonene-1,2-epoxide

KEGG C07271

Formed in:
- NADH + O2 + H+ + (+)-Limonene => H2O + NAD + Limonene oxide (rxn04264, EC 1.14.13.107)
- NADPH + O2 + H+ + (+)-Limonene => H2O + NADP + Limonene oxide (rxn16230, EC 1.14.13.107)
Consumed in:
- H2O + Limonene oxide <=> Limonene-1,2-diol (rxn04034, EC 3.3.2.8)